Regulation of neuronal action potential enabled by gbx1 Drer
GO-CAM causal activity model. Organism: Danio rerio.

Activities:
1. activity of gbx1 [mutant phenotype: PMID 40519143]
   is causally upstream of or within regulation of neuronal action potential [mutant phenotype: PMID 40519143]

Gene products: gbx1